CBLC
Type: protein
Organism: Homo sapiens
Identifier: Q9ULV8
Protein name: E3 ubiquitin-protein ligase CBL-C

Curated causal relations that act on it:
1. EPHB6 (Ephrin type-B receptor 6) up-regulates the activity of CBLC by binding.
  Evidence (PMID 34360976; Homo sapiens): We suggest that although mammalian EphB6 is kinase-negative, it has retained the allosteric regulatory mechanisms involving the juxtamembrane and the SAM domain linker that are used to regulate the kinase activity of kinase-active Eph receptors. he inability to recruit c-Cbl by EphB6 meant that heightened levels of EphA2 remained active in the cell because they had evaded c-Cbl-mediated degradation. The authors suggest that mutation of residues 901–926 within EphB6 reduces the flexibility of the SAM domain such that c-Cbl cannot be recruited.
2. LRIG1 (Leucine-rich repeats and immunoglobulin-like domains protein 1) up-regulates CBLC by binding.
  Evidence (PMID 15282549; Homo sapiens, skin): Upregulation of lrig1 is followed by enhanced ubiquitylation and degradation of egfr. The underlying mechanism involves recruitment of c-cbl, an e3 ubiquitin ligase that simultaneously ubiquitylates egfr and lrig1 and sorts them for degradation
3. SRC (Proto-oncogene tyrosine-protein kinase Src) up-regulates CBLC by phosphorylation at Tyr341 (SEEQLQLyWAMDSTF).
  Evidence (PMID 20525694; Homo sapiens): Phosphorylation of a critical tyrosine (tyr-341) in the linker region of cbl-c by src or a phosphomimetic mutation of this tyrosine (y341e) is sufficient to increase the e3 activity of cbl-c.
4. Ub:E2 (complex: E2 conjugating enzyme, Ubiquitin) up-regulates the activity of CBLC by ubiquitination.
  Evidence (PMID 34199813; Homo sapiens): The ubiquitination process is mediated sequentially by three classes of enzymes consisting of a Ub-activating enzyme E1, a Ub-conjugating enzyme E2, and a Ub ligase E3. Ub is first activated by E1 in an adenosine 5′-triphosphate (ATP)-dependent manner t
5. SPRY2 (Protein sprouty homolog 2) down-regulates CBLC (indirect).
  Evidence (PMID 12234920; Homo sapiens): Hspry2 prevents c-cbl-mediated ubiquitylation of egfrs. hspry2 interacts specifically with the c-cbl ring finger domain and displaces ubch7 from its binding site on the e3 ligase.
6. ARHGEF7 (Rho guanine nucleotide exchange factor 7) down-regulates CBLC by binding.
  Evidence (PMID 14505571; Homo sapiens): Here, we show that activation of cdc42 protects the egf receptor from the negative regulatory activity of the c-cbl ubiquitin ligase. Activated cdc42 binds to p85cool-1 (for cloned-out-of-library)/beta-pix (for pak-interactive exchange factor), a protein that directly associates with c-cbl. This inhibits the binding of cbl by the egf receptor and thus prevents cbl from catalyzing receptor ubiquitination
7. INPPL1 (Phosphatidylinositol 3,4,5-trisphosphate 5-phosphatase 2) down-regulates CBLC by binding.
  Evidence (PMID 15668240; Homo sapiens, HeLa cell): This association between ship2 and cbl could sequester cbl from the egfr, thereby regulating the kinetics of egfr-cbl association and subsequent internalization and degradation of the receptor.